Curated chemical-gene interactions, Comparative Toxicogenomics Database
Organism: Bos taurus

The compound results in decreased expression of mRNA:
- COL11A1, COL1A2, FRZB, MGP, SPARC (PMID 17171500)

The compound results in increased expression of mRNA:
- IL6 (PMID 17171500)

Interactions in context:
- Calcitriol promotes the reaction [the compound results in decreased expression of COL11A1 mRNA] (PMID 17171500)
- paricalcitol promotes the reaction [the compound results in decreased expression of COL11A1 mRNA] (PMID 17171500)
- Calcitriol promotes the reaction [the compound results in decreased expression of COL1A2 mRNA] (PMID 17171500)
- paricalcitol promotes the reaction [the compound results in decreased expression of COL1A2 mRNA] (PMID 17171500)
- [the compound co-treated with Calcitriol] results in decreased expression of FRZB mRNA (PMID 17171500)
- [the compound co-treated with paricalcitol] results in decreased expression of FRZB mRNA (PMID 17171500)
- Calcitriol promotes the reaction [the compound results in increased expression of IL6 mRNA] (PMID 17171500)
- paricalcitol promotes the reaction [the compound results in increased expression of IL6 mRNA] (PMID 17171500)
- Calcitriol promotes the reaction [the compound results in decreased expression of MGP mRNA] (PMID 17171500)
- paricalcitol promotes the reaction [the compound results in decreased expression of MGP mRNA] (PMID 17171500)
- Calcitriol promotes the reaction [the compound results in decreased expression of SPARC mRNA] (PMID 17171500)
- paricalcitol promotes the reaction [the compound results in decreased expression of SPARC mRNA] (PMID 17171500)
- [the compound co-treated with Calcitriol] results in increased expression of SPP1 mRNA (PMID 17171500)
- [the compound co-treated with paricalcitol] results in increased expression of SPP1 mRNA (PMID 17171500)

Compound: beta-glycerophosphoric acid (MeSH C031463)
